(S)-3-hydroxyisobutyryl-CoA (Homo sapiens): relations recorded in Recon X
These relations were computed from reaction records, so a cited paper may support only one of the underlying steps.

(S)-3-hydroxyisobutyryl-CoA is produced from methacrylyl-CoA [PMID 9073515, 26251176].
(S)-3-hydroxyisobutyryl-CoA is used to produce 3-hydroxyisobutyrate [PMID 8824301]; coenzyme A(4-) [PMID 8824301]; methacrylyl-CoA [PMID 9073515].